sulfoquinovose degradation I (MetaCyc pathway; reactions matched in BKMS-react)

1. beta-sulfoquinovose = 6-deoxy-6-sulfo-D-fructose
   enzyme: sulfoquinovose isomerase (EC 5.3.1.31) [Escherichia coli K-12 yihS]
   note: natural substrates
   ids: MetaCyc RXN-15296; BRENDA BR51061,BS429403
2. 6-sulfo-alpha-D-quinovose = 6-sulfo-beta-D-quinovose
   enzyme: sulfoquinovose mutarotase (EC 5.1.3.43) [Escherichia coli K-12 yihR]; no enzyme assigned
   note: natural substrates
   ids: MetaCyc RXN-20061,TRANS-RXN0-580; BRENDA BR52704
3. (2S)-2,3-Dihydroxypropane-1-sulfonate + NAD+ <=> (2S)-3-Sulfolactaldehyde + NADH + H+
   enzyme: sulfolactaldehyde 3-reductase (EC 1.1.1.373) [Escherichia coli K-12 yihU]
   note: natural substrates
   ids: MetaCyc RXN-15299; BRENDA BS460058
4. ATP + 6-deoxy-6-sulfo-D-fructose = ADP + 6-deoxy-6-sulfo-D-fructose 1-phosphate
   enzyme: sulfofructose kinase (EC 2.7.1.184) [Escherichia coli K-12 yihV]
   note: natural substrates
   ids: MetaCyc RXN-15297; BRENDA BR51047
5. 6-Deoxy-6-sulfo-D-fructose 1-phosphate <=> Glycerone phosphate + (2S)-3-Sulfolactaldehyde
   enzyme: sulfofructosephosphate aldolase (EC 4.1.2.57) [Escherichia coli K-12 yihT]
   note: natural substrates
   ids: MetaCyc RXN-15298
Gene names in square brackets are Swiss-Prot proteins with that EC number.